# immunoglobulin lambda
Organism: Homo sapiens
Source: HGNC, locational category of intercellular communication
Parent category: cell surface

Members (44):
- IGLC1, IGLC2, IGLC3, IGLC6, IGLC7, IGLJ1, IGLV1-36, IGLV1-40, IGLV1-44, IGLV1-47, IGLV1-50, IGLV1-51, IGLV10-54, IGLV11-55, IGLV2-11, IGLV2-14, IGLV2-18, IGLV2-23, IGLV2-33, IGLV2-8, IGLV3-1, IGLV3-10, IGLV3-12, IGLV3-16, IGLV3-19, IGLV3-21, IGLV3-22, IGLV3-25, IGLV3-27, IGLV3-32, IGLV3-9, IGLV4-3, IGLV4-60, IGLV4-69, IGLV5-37, IGLV5-39, IGLV5-45, IGLV5-48, IGLV5-52, IGLV6-57, IGLV7-43, IGLV7-46, IGLV8-61, IGLV9-49